Reaction: 1-(9Z)-octadecenoyl-2-(9Z,12Z)-octadecadienoyl-sn-glycero-3-phosphocholine (MNXM7973) = 1-(9Z-octadecaenoyl)-2-(9Z,12Z,15Z-octadecatrienoyl)-sn-glycero-3-phosphocholine (MNXM9560)
Not balanced or not checked.
Compounds:
- 1-(9Z)-octadecenoyl-2-(9Z,12Z)-octadecadienoyl-sn-glycero-3-phosphocholine (MNXM7973; chebi:74670), C44H82NO8P, charge 0, SMILES CCCCC/C=C\C/C=C\CCCCCCCC(=O)O[C@H](COC(=O)CCCCCCC/C=C\CCCCCCCC)COP(=O)([O-])OCC[N+](C)(C)C
- 1-(9Z-octadecaenoyl)-2-(9Z,12Z,15Z-octadecatrienoyl)-sn-glycero-3-phosphocholine (MNXM9560; chebi:86133), C44H80NO8P, charge 0, SMILES CC/C=C\C/C=C\C/C=C\CCCCCCCC(=O)O[C@H](COC(=O)CCCCCCC/C=C\CCCCCCCC)COP(=O)([O-])OCC[N+](C)(C)C

The same reaction in each source database:
- ModelSEED: 1-(9Z-octadecenoyl)-2-(9Z,12Z-octadecadienoyl)-sn-glycero-3-phosphocholine = 2 H+ + 1-(9Z-octadecenoyl)-2-(9Z,12Z,15Z-octadecatrienoyl)-sn-glycero-3-phosphocholine

Names: RXN-8326.c; RXN-8326.r
EC numbers: 1.14.99.-
Source identifiers: ModelSEED rxn22854, ModelSEED rxn24815
MetaNetX MNXR176397
